Automatic matches of the figure's words to Homo sapiens gene names (unchecked): CTSL, CTSB, CTSD

Caption: Autophagy-lysosomal pathway (ALP). The lysosome is a key cellular organelle for the degradation of proteins maintaining a balance between synthesis and clearance. Three pathways—macroautophagy, chaperone-mediated autophagy (CMA), and microautophagy—converge on this central hub to deliver cargo for degradation. The lysosome is a central mechanism by which the production of aSyn in the brain is controlled (see text for details). LAMP-2A, Lysosome-associated membrane glycoprotein 2; HSC70, heat shock cognate 70; CtsL, Cathepsin L; CtsD, Cathepsin D; CtsB, Cathepsin B; GCase, Glucocerebrosidase.
Paper: Current Evidence for a Bidirectional Loop Between the Lysosome and Alpha-Synuclein Proteoforms. Norelle C. Wildburger, et al. Front Cell Dev Biol. 2020;8:598446. PMC7705175, F1
Pathway figure: Autophagy-lysosomal pathway (ALP)
